Pathway figure: Metabolic reactions involving the PGM2 (adapted from )
Paper: Cross-reactions between engineered xylose and galactose pathways in recombinant Saccharomyces cerevisiae. Rosa Garcia Sanchez, et al. Biotechnol Biofuels. 2010;3:19-19. PMC2940871, F3
Text mining of the figure suggests these Homo sapiens genes: PGM2, RPE, XK, XDH

Caption: Metabolic reactions involving the PGM2 (adapted from []). Abbreviations: PPP, Pentose phosphate pathway; PRPP, phosphoribosyl pyrophosphate; RPE, ribulose 5-phosphate 3-epimerase; RKI, ribose 5-phosphate ketol-isomerase; TKL, transketolase; -P, phosphate.
